Data on one enzyme class from the literature (BRENDA)
Reaction: ATP + 4-methylene-L-glutamate + NH3 = AMP + diphosphate + 4-methylene-L-glutamine
Natural substrates and products in Arachis hypogaea: ATP + 4-methylene-L-glutamate + NH3 -> ? (enzyme is responsible for the rapid synthesis of 4-methyleneglutamine which occurs in germinating peanuts) [Winter 1983]
Substrates and products in Arachis hypogaea: ATP + 4-methylene-L-glutamate + glutamine -> AMP + diphosphate + glutamate + 4-methylene-L-glutamine (about 20% as effective as NH4+) [Winter 1983]; ATP + 4-methylene-L-glutamate + hydroxylamine -> AMP + diphosphate + 4-methylene-L-glutamylhydroxamate (70% as effective as NH4+) [Winter 1983]; ATP + 4-methylene-L-glutamate + NH4+ -> AMP + diphosphate + 4-methylene-L-glutamine [Winter 1983, Winter 1986]; no amide/hydroxylamine exchange [Winter 1983]
Inhibitors (-) in Arachis hypogaea: Asp (with NH4+ is nitrogen donor) [Winter 1983]; Glu (with NH4+ is nitrogen donor) [Winter 1983]; AMP [Winter 1986]; Ca2+ [Winter 1986]; diphosphate (in presence of F-) [Winter 1986]; Hg2+ [Winter 1986]; methionine sulfoximine (partial) [Winter 1986]; Mn2+ [Winter 1986]; Ni2+ [Winter 1986]
KM in Arachis hypogaea: 8 mM for 4-methylene-L-glutamate (about) [Winter 1983]; 2.7 mM for 4-methylene-L-glutamate [Winter 1986]; 3.7 mM for NH4+ [Winter 1986]
Source tissue in Arachis hypogaea: cotyledon [Winter 1983, Winter 1986]
Molecular weight in Arachis hypogaea: 280000 Da (gel filtration) [Winter 1983]; 226000 Da (sedimentation velocity centrifugation) [Winter 1986]; 273000 Da (gel filtration) [Winter 1986]
pH optimum in Arachis hypogaea: 7.5 [Winter 1986]
pH range in Arachis hypogaea: 6.6-8.1 (more than 70% of maximal activity at pH 6.6 and 8.1) [Winter 1983]
Purification in Arachis hypogaea: partial [Winter 1983]

Enzyme: EC 6.3.1.7: 4-methyleneglutamate-ammonia ligase.
Class: Ligases > Forming carbon-nitrogen bonds > Acid—ammonia (or amine) ligases (amide synthases)
Synonyms: 4-Methyleneglutamine synthetase, Synthetase, methyleneglutamine, 4-Methylenenglutamate:ammonia ligase (AMP-forming)
KEGG pathways: C5-Branched dibasic acid metabolism
Protein in Arachis hypogaea: studied in [Winter 1983, Winter 1986]

References:
[Winter 1983] Winter, H.C.; Ti-Zhi Su; Dekker, E.E. 4-Methyleneglutamine synthetase: a new amide synthetase present in germinating peanuts (1983), Biochem. Biophys. Res. Commun., 111, 484-489.
[Winter 1986] Winter, H.C.; Dekker, E.E. Purification and characterization of a novel 4-methyleneglutamine synthetase from germinating peanut cotyledons (Arachis hypogaea) (1986), J. Biol. Chem., 261, 11189-11193.